PdxQ3 regulon
Methylibium petroleiphilum PM1, RegPrecise 3

Biological process: Metabolite transport; Pyridoxine/pyridoxal homeostasis
Regulator family: GntR/MocR
Regulator locus tag: Mpe_A2041
Regulog: PdxQ3 - Comamonadaceae
Regulator type: Transcription factor
Size: 2 genes in 1 operons
Method: comparative genomics reconstruction; positions are relative to the first gene's start codon

Regulated operons:
- PF01965-pdxO2. Site: GTTGTATG-(1)-ATGACAAT-(6)-ATTGTATT at -5 (score 12.3). Genes: PF01965 (Mpe_A2040): ThiJ/PfpI domain-containing protein; pdxO2 (Mpe_A2039): Pyridoxamine 5'-phosphate oxidase-related, FMN-binding.
